Koduru2022 - Lactobacillus fermentum ATCC 14931 (BioModels MODEL2210190004): Exchange and demand reactions
Organism: Limosilactobacillus fermentum ATCC 14931
1 reaction.

Boundary reactions, extracellular, both ways: Fe2+.